Trp63 (transformation related protein 63)
Mus musculus, TRRUST v2

Content: regulatory links found by sentence-based text mining and checked by hand

Activated targets (3):
- Nectin1 (nectin cell adhesion molecule 1): PMID 25387952
- Irf6 (interferon regulatory factor 6): PMID 22113860
- Satb1 (special AT-rich sequence binding protein 1): PMID 21930775

Repressed targets (1):
- Ptk2 (PTK2 protein tyrosine kinase 2): PMID 24742605

Targets, direction not stated (6):
- Cdkn1a (cyclin dependent kinase inhibitor 1A): PMID 21480565
- Evpl (envoplakin): PMID 15988020
- Krt14 (keratin 14): PMID 16601749
- Smarca4 (SWI/SNF related, matrix associated, actin dependent regulator of chromatin, subfamily a, member 4): PMID 24346698
- Smarcd3 (SWI/SNF related BAF chromatin remodeling complex subunit D3): PMID 15988020
- Vegfa (vascular endothelial growth factor A): PMID 11971180
